MAP kinase cascades regulating axon regeneration in C. elegans
MAP kinase cascades regulating axon regeneration in C. elegans. Strahil Iv. PASTUHOV, et al. Proc Jpn Acad Ser B Phys Biol Sci. 2015 Mar 11;91(3):63-75. PMC4410086, F7

Isolation of vhp-1 suppressors. In wild-type animals, the VHP-1 phosphatase restrains activation of the JNK MAPK cascade to normal levels. In vhp-1 mutants, the hyper-activation of the JNK cascades causes larval arrest and death. Downregulation by RNAi of any of the components of the JNK pathway, for example mlk-1, or a factor that positively regulates the activity of the JNK signaling is sufficient to suppress mutant vhp-1 lethality. The novel genes discovered by this screen were named svh (suppressor of vhp-1 lethality).

Possible Caenorhabditis elegans genes, matched automatically to the figure's text: vhp-1, mlk-1, mek-1, kgb-1
